2-chloro-2-hydroxypropanoate (cpd35663) in ModelSEED biochemistry

formula C3H4ClO3, charge -1, mass 123.516; SMILES CC(O)(Cl)C(=O)[O-]; InChIKey DSCUFZSWIGAJKM-UHFFFAOYSA-M

Synonyms: 2-chloro-2-hydroxypropionate

MetaCyc CPD-16051

Formed in:
- H2O + 2-Chloroacrylate <=> 2-chloro-2-hydroxypropanoate (rxn43978)
Consumed in:
- 2-chloro-2-hydroxypropanoate => Pyruvate + H+ + Cl- (rxn42373)